Organism: Salmonella paratyphi A (strain ATCC 9150 / SARB42)

Member: Bifunctional protein GlmU, gene glmU (SPA3701), UniProt Q5PKV8, EC 2.7.7.23, 2.3.1.157
  alpha-D-glucosamine 1-phosphate + acetyl-CoA = N-acetyl-alpha-D-glucosamine 1-phosphate + CoA + H(+) [RHEA:13725]
  N-acetyl-alpha-D-glucosamine 1-phosphate + UTP + H(+) = UDP-N-acetyl-alpha-D-glucosamine + diphosphate [RHEA:13509]
  Cofactors: Mg(2+)
  Location: Cytoplasm
  Function: Catalyzes the last two sequential reactions in the de novo biosynthetic pathway for UDP-N-acetylglucosamine (UDP-GlcNAc). The C-terminal domain catalyzes the transfer of acetyl group from acetyl coenzyme A to glucosamine-1-phosphate (GlcN-1-P) to produce N-acetylglucosamine-1-phosphate (GlcNAc-1-P), which is converted into UDP-GlcNAc by the transfer of uridine 5-monophosphate (from uridine 5-triphosphate), a reaction catalyzed by the N-terminal domain.
  Evidence for the pathway: by sequence model

Pathway: LPS lipid A biosynthesis (bacterial outer membrane biogenesis) in Salmonella paratyphi A (strain ATCC 9150 / SARB42).
